MNXR198670: tenuazonic acid synthetase

Reaction: acetoacetyl-CoA (MNXM1103802) + ATP (MNXM3) + L-isoleucine (MNXM728337) = diphosphate (MNXM11) + tenuazonic acid (MNXM1364536) + 2 H(+) (MNXM1) + CoA (MNXM727276) + AMP (MNXM728294)
Mass and charge balanced.
Compounds:
- acetoacetyl-CoA (MNXM1103802; chebi:57286), C25H36N7O18P3S, charge -4, SMILES CC(=O)CC(=O)SCCNC(=O)CCNC(=O)[C@H](O)C(C)(C)COP(=O)([O-])OP(=O)([O-])OC[C@H]1O[C@@H](N2C=NC3=C2N=CN=C3N)[C@H](O)[C@@H]1OP(=O)([O-])[O-]
- ATP (MNXM3; chebi:30616), C10H12N5O13P3, charge -4, SMILES NC1=NC=NC2=C1N=CN2[C@@H]1O[C@H](COP(=O)([O-])OP(=O)([O-])OP(=O)([O-])[O-])[C@@H](O)[C@H]1O
- L-isoleucine (MNXM728337; chebi:58045), C6H13NO2, charge 0, SMILES CC[C@H](C)[C@H]([NH3+])C(=O)[O-]
- diphosphate (MNXM11; chebi:33019), HO7P2, charge -3, SMILES [H]OP(=O)([O-])OP(=O)([O-])[O-]
- tenuazonic acid (MNXM1364536; chebi:136842), C10H14NO3, charge -1, SMILES CC[C@H](C)[C@@H]1NC(=O)[C-](C(C)=O)C1=O
- H(+) (MNXM1; mnx:PROTON), H, charge 1, SMILES [H+]
- CoA (MNXM727276; chebi:57287), C21H32N7O16P3S, charge -4, SMILES CC(C)(COP(=O)([O-])OP(=O)([O-])OC[C@H]1O[C@@H](N2C=NC3=C2N=CN=C3N)[C@H](O)[C@@H]1OP(=O)([O-])[O-])[C@@H](O)C(=O)NCCC(=O)NCCS
- AMP (MNXM728294; chebi:456215), C10H12N5O7P, charge -2, SMILES NC1=NC=NC2=C1N=CN2[C@@H]1O[C@H](COP(=O)([O-])[O-])[C@@H](O)[C@H]1O
EC numbers: 6.3.2.50 (tenuazonic acid synthetase)

The same reaction in each source database:
- Rhea 52800: acetoacetyl-CoA + L-isoleucine + ATP = tenuazonic acid + AMP + diphosphate + CoA + 2 H(+)
